Curated lipid reactions of one Escherichia coli K-12 enzyme (SwissLipids):

1. 1 3-(2,3-dihydroxyphenyl)propanoate + 1 O2 => 1 H+ + 1 (2Z,4E)-2-hydroxy-6-oxonona-2,4-dienedioate (RHEA:23841)
2. 1 (2E)-3-(2,3-dihydroxyphenyl)prop-2-enoate + 1 O2 => 1 H+ + 1 (2Z,4E,7E)-2-hydroxy-6-oxonona-2,4,7-trienedioate (RHEA:25055)

This is mhpB (2,3-dihydroxyphenylpropionate/2,3-dihydroxicinnamic acid 1,2-dioxygenase, P0ABR9), Escherichia coli K-12.